Pathway figure: Tissue concentrations of metabolites belonging to the methionine metabolism, including the methionine cycle and the trans-sulfuration pathway, in different regions of the adult human cerebral cortex
Paper: Specific Metabolomics Adaptations Define a Differential Regional Vulnerability in the Adult Human Cerebral Cortex. Rosanna Cabré, et al. Front Mol Neurosci. 2016;9:138. PMC5143679, F4

Caption: Tissue concentrations of metabolites belonging to the methionine metabolism, including the methionine cycle and the trans-sulfuration pathway, in different regions of the adult human cerebral cortex. All metabolites were measured with TQMS. ∗p < 0.05; ∗∗p < 0.01; ∗∗∗p < 0.001. a, significant differences with respect to entorhinal cortex; b, significant differences with respect to hippocampus.
